MNXR198801: coenzyme F420-0:L-glutamate ligase

Reaction: GDP (MNXM1103285) + oxidized coenzyme F420-1 (MNXM1364197) + H(+) (MNXM1) + phosphate (MNXM9) = GTP (MNXM1103553) + oxidized coenzyme F420-0 (MNXM1364203) + L-glutamate (MNXM741173)
Mass and charge balanced.
Compounds:
- GDP (MNXM1103285; chebi:58189), C10H12N5O11P2, charge -3, SMILES NC1=NC2=C(N=CN2[C@@H]2O[C@H](COP(=O)([O-])OP(=O)([O-])[O-])[C@@H](O)[C@H]2O)C(=O)N1
- oxidized coenzyme F420-1 (MNXM1364197; chebi:59920), C24H25N4O15P, charge -4, SMILES C[C@H](OP(=O)([O-])OC[C@@H](O)[C@@H](O)[C@@H](O)CN1C2=CC(O)=CC=C2C=C2C(=O)[N-]C(=O)N=C21)C(=O)N[C@@H](CCC(=O)[O-])C(=O)[O-]
- H(+) (MNXM1; mnx:PROTON), H, charge 1, SMILES [H+]
- phosphate (MNXM9; chebi:43474), HO4P, charge -2, SMILES [H]OP(=O)([O-])[O-]
- GTP (MNXM1103553; chebi:37565), C10H12N5O14P3, charge -4, SMILES NC1=NC2=C(N=CN2[C@@H]2O[C@H](COP(=O)([O-])OP(=O)([O-])OP(=O)([O-])[O-])[C@@H](O)[C@H]2O)C(=O)N1
- oxidized coenzyme F420-0 (MNXM1364203; chebi:59907), C19H19N3O12P, charge -3, SMILES C[C@H](OP(=O)([O-])OC[C@@H](O)[C@@H](O)[C@@H](O)CN1C2=CC(O)=CC=C2C=C2C(=O)[N-]C(=O)N=C21)C(=O)[O-]
- L-glutamate (MNXM741173; chebi:29985), C5H8NO4, charge -1, SMILES [NH3+][C@@H](CCC(=O)[O-])C(=O)[O-]
EC numbers: 6.3.2.31 (coenzyme F420-0:L-glutamate ligase)

The same reaction in each source database:
- MetaCyc RXN-8080: oxidized factor 420-0 + L-glutamate + GTP => H+ + oxidized factor 420-1 + GDP + phosphate
- Rhea 30555: oxidized coenzyme F420-0 + GTP + L-glutamate = oxidized coenzyme F420-1 + GDP + phosphate + H(+)
